GPT2 (Glycerol-3-phosphate O-acyltransferase 2, P36148), Saccharomyces cerevisiae S288c
============================================================

Lipid metabolism enzyme curated in SwissLipids (SLP:000000047). Curated reactions: 4.

- hexadecanoyl-CoA + sn-glycerol 3-phosphate => 1-hexadecanoyl-sn-glycero-3-phosphate + CoA [RHEA:35724]
- (9Z)-hexadecenoyl-CoA + sn-glycerol 3-phosphate => CoA + 1-(9Z-hexadecenoyl)-sn-glycero-3-phosphate [RHEA:44189]
- sn-glycerol 3-phosphate + octadecanoyl-CoA => 1-octadecanoyl-sn-glycero-3-phosphate + CoA [RHEA:37196]
- (9Z)-octadecenoyl-CoA + sn-glycerol 3-phosphate => CoA + 1-(9Z-octadecenoyl)-sn-glycero-3-phosphate [RHEA:37200]